A KEGG ortholog group

## Reactions catalysed
L-erythro-3-Methylmalyl-CoA <=> 2-Methylfumaryl-CoA + H2O (R05076)

## Pathways
Glyoxylate and dicarboxylate metabolism (map00630)
C5-Branched dibasic acid metabolism (map00660)
Carbon fixation pathways in prokaryotes (map00720)
Metabolic pathways (map01100)
Microbial metabolism in diverse environments (map01120)
Carbon metabolism (map01200)

## Modules
Ethylmalonyl pathway (M00373)
3-Hydroxypropionate bi-cycle (M00376)
Methylaspartate cycle (M00740)

## Functional classification
Enzymes > 4. Lyases > 4.2  Carbon-oxygen lyases > 4.2.1  Hydro-lyases > 4.2.1.148  this ortholog

The ortholog described above: 2-methylfumaryl-CoA hydratase
KEGG ortholog K14449
Symbol: mch, mcd
EC: 4.2.1.148

## Cross-references
COG: COG2030
GO: 0043881

## References
Zarzycki J et al. Mesaconyl-coenzyme A hydratase, a new enzyme of two central carbon metabolic pathways in bacteria. J Bacteriol 190:1366-74 (2008) doi:10.1128/JB.01621-07
Khomyakova M et al. A methylaspartate cycle in haloarchaea. Science 331:334-7 (2011) doi:10.1126/science.1196544
